Propynoate (cpd00598) in ModelSEED biochemistry

formula C3HO2, charge -1, mass 69.0; SMILES C#CC(=O)[O-]; InChIKey UORVCLMRJXCDCP-UHFFFAOYSA-M

Synonyms: Acetylenecarboxylic acid; Acetylenemonocarboxylate; Propiolat; Propiolic acid; acetylene monocarboxylic acid; acetylenecarboxylate; prop-2-ynoate; propiolate

KEGG C00804; MetaCyc CPD-661; ChEBI 15364

Formed in:
- 3-Oxopropanoate => H2O + Propynoate (rxn01177, EC 4.2.1.27)
- H2O + NAD + 2-Propyn-1-al => NADH + 2 H+ + Propynoate (rxn02106, EC 1.2.1.3)
- H2O + Pyrroloquinoline-quinone + 2-Propyn-1-al => H+ + Propynoate + PQQH2 (rxn02520, EC 1.2.99.3)
- 3-Hydroxypropenoate => H2O + Propynoate (rxn59463)